CDK20 (Homo sapiens): relations recorded in Comparative Toxicogenomics Database
Gene-to-gene relations here were derived automatically, often by joining two papers through a shared chemical. They need not mean that one gene acts on the other.

CDK20 has its expression controlled by PPARA [PMID 19710929].
CDK20 is affected by 2-methylcholine [PMID 21179406]; Aroclor 1254 [PMID 16934159]; N(alpha)-methyl-L-tryptophan [PMID 31054353]; Resveratrol [PMID 23557933]; benzo[a]pyrene [PMID 20064835, 22228805, 22316170]; doxorubicin [PMID 29803840]; fenofibrate [PMID 25572481]; paclitaxel [PMID 18058816]; pirinixic acid [PMID 19710929]; sodium arsenite [PMID 19615344]; valproic acid [PMID 29154799].